An enzyme

Reaction
  (2Z,6E)-farnesyl diphosphate + 7 isopentenyl diphosphate = 7 diphosphate + trans,octacis-decaprenyl diphosphate

Reactions in KEGG
  2-cis,6-trans-Farnesyl diphosphate + 7 Isopentenyl diphosphate <=> trans,octacis-Decaprenyl diphosphate + 7 Diphosphate (R09244)

Substrates
  (2Z,6E)-farnesyl diphosphate; isopentenyl diphosphate

Products
  diphosphate; trans,octacis-decaprenyl diphosphate

Pathways
  Terpenoid backbone biosynthesis (map00900)
  Biosynthesis of secondary metabolites (map01110)

This enzyme is trans,polycis-decaprenyl diphosphate synthase.
EC 2.5.1.86
Class: Transferases > Transferring alkyl or aryl groups, other than methyl groups > Transferring alkyl or aryl groups, other than methyl groups (only sub-subclass identified to date)
Systematic name: (2Z,6E)-farnesyl-diphosphate:isopentenyl-diphosphate farnesylcistransferase (adding 7 isopentenyl units)
Also called: Rv2361c; (2Z,6Z,10Z,14Z,18Z,22Z,26Z,30Z,34E)-decaprenyl diphosphate synthase

Comment
  The enzyme is involved in the biosynthesis of decaprenyl phosphate, which plays a central role in the biosynthesis of essential mycobacterial cell wall components, such as the mycolyl-arabinogalactan-peptidoglycan complex and lipoarabinomannan [2].

Orthologs
  trans,polycis-decaprenyl diphosphate synthase (K14215)

History
  EC 2.5.1.86 created 2010

References
  Kaur D et al. Decaprenyl diphosphate synthesis in Mycobacterium tuberculosis. J Bacteriol 186:7564-70 (2004) PMID:15516568
  Wang W et al. The structural basis of chain length control in Rv1086. J Mol Biol 381:129-40 (2008) PMID:18597781
  Crick DC et al. Polyprenyl phosphate biosynthesis in Mycobacterium tuberculosis and Mycobacterium smegmatis. J Bacteriol 182:5771-8 (2000) PMID:11004176
